Curated chemical-gene interactions, Comparative Toxicogenomics Database
Organism: organism not stated

The compound results in decreased activity of protein:
- CYP1B1 (PMID 11922910)

Compound: 1-ethynylpyrene (MeSH C042881)
